Pathway: L-threonine biosynthesis
Organism: Pectobacterium atrosepticum (strain SCRI 1043 / ATCC BAA-672) (Erwinia carotovora subsp. atroseptica)

Class: Amino-acid biosynthesis

Sub-pathway: L-threonine from L-aspartate
Step 4 of 5: Homoserine kinase, gene thrB (ECA3890), UniProt Q6D0A9, EC 2.7.1.39
  L-homoserine + ATP = O-phospho-L-homoserine + ADP + H(+) [RHEA:13985]
  Location: Cytoplasm
  Evidence for the pathway: by sequence model
